Reaction: CDPcholine + 1-Alkenyl-2-acylglycerol <-> CMP + Plasmenylcholine (SABIO-RK)
Pathways: Ether lipid metabolism; Glycerophospholipid metabolism; Metabolic pathways
KEGG Reaction: R03110